MNXR109566: R05418

Reaction: NADH + H(+) + (2,4,5-trichlorophenoxy)acetate + O2 = glyoxylate + NAD(+) + 2,4,5-trichlorophenol + H2O
Mass and charge balanced.
Compounds:
- NADH (MNXM10; chebi:57945), C21H27N7O14P2, charge -2, SMILES NC(=O)C1=CN([C@@H]2O[C@H](COP(=O)([O-])OP(=O)([O-])OC[C@H]3O[C@@H](N4C=NC5=C4N=CN=C5N)[C@H](O)[C@@H]3O)[C@@H](O)[C@H]2O)C=CC1
- H(+) (MNXM1; mnx:PROTON), H, charge 1, SMILES [H+]
- (2,4,5-trichlorophenoxy)acetate (MNXM6506; chebi:19331), C8H4Cl3O3, charge -1, SMILES O=C([O-])COC1=CC(Cl)=C(Cl)C=C1Cl
- O2 (MNXM735438; chebi:15379), O2, charge 0, SMILES O=O
- glyoxylate (MNXM69; chebi:36655), C2HO3, charge -1, SMILES O=CC(=O)[O-]
- NAD(+) (MNXM8; chebi:57540), C21H26N7O14P2, charge -1, SMILES NC(=O)C1=CC=C[N+]([C@@H]2O[C@H](COP(=O)([O-])OP(=O)([O-])OC[C@H]3O[C@@H](N4C=NC5=C4N=CN=C5N)[C@H](O)[C@@H]3O)[C@@H](O)[C@H]2O)=C1
- 2,4,5-trichlorophenol (MNXM97124; chebi:28520), C6H3Cl3O, charge 0, SMILES OC1=CC(Cl)=C(Cl)C=C1Cl
- H2O (WATER; mnx:WATER), H2O, charge 0, SMILES [H]O[H]
EC numbers: 1.14.13.-

The same reaction in each source database:
- KEGG R05418: 2,4,5-Trichlorophenoxyacetic acid + Oxygen + NADH + H+ <=> 2,4,5-Trichlorophenol + Glyoxylate + NAD+ + H2O
- MetaCyc RXN-10133: 2,4,5-trichloro-phenoxyacetate + dioxygen + NADH => 2,4,5-trichlorophenol + glyoxylate + H2O + NAD+
- ModelSEED rxn11653 (R05418): NADH + O2 + 2,4,5-Trichlorophenoxyacetic acid = H2O + NAD + Glyoxalate + 2,4,5-Trichlorophenol
